LGALS3 (Homo sapiens): relations recorded in Comparative Toxicogenomics Database
This database curates links between chemicals and genes. Its gene-to-gene pairs are inferred by rule, often only because both genes are linked to the same chemical, so the cited papers may not show a direct effect.

LGALS3 catalyses a step that precedes the step catalysed by IL1B [PMID 23994248, 34894372].
LGALS3 changes the state of ATP5PF [PMID 15949477, 23994248, 34894372]; BCL2 [PMID 17136320, 23994248, 34894372]; BCL2L1 [PMID 21821001]; BID [PMID 19464277, 23660334, 23994248, 34894372]; CASP3 [PMID 19464277, 23660334, 23994248, 26884717, 34894372]; IL2 [PMID 22429591, 23994248, 34894372]; MCL1 [PMID 21821001]; MMP2 [PMID 11929863, 17561096, 23994248, 34894372]; PARP1 [PMID 23994248, 24100277, 34894372]; PRNP [PMID 19697239, 23994248, 34894372]; PTK2 [PMID 16124896, 17888894, 19464277, 22440610, 22710416, 23660334 and 3 more]; TP53 [PMID 17136320, 22886373, 23994248, 34894372].
LGALS3 controls consumption of ethanol [PMID 23994248, 34894372].
LGALS3 controls production of reactive oxygen species [PMID 23994248, 34894372].
LGALS3 has its expression controlled by CDKN1A; GSK3B [PMID 21821001]; NOG [PMID 27188386]; PPARA [PMID 19710929]; PPARG [PMID 16197558].
LGALS3 has its state changed by AQP7 [PMID 11972053, 32406909]; AQP9 [PMID 11972053, 19341753, 32406909]; AS3MT [PMID 28537708, 32406909]; CTSL [PMID 23968587, 32406909]; GSTO1 [PMID 16930657, 32406909]; PNP [PMID 12928150, 19248796, 32406909]; SLCO1B1 [PMID 16479312, 32406909].
LGALS3 is affected by 17beta-estradiol [PMID 20660070, 20823114]; 2,3,7,8-tetrachlorodibenzodioxine [PMID 11489354, 17035482, 17337447, 18796159, 19933214, 20106945 and 7 more]; 3,3',5,5'-tetrabromobisphenol A [PMID 31675489]; 4,4'-sulfonyldiphenol [PMID 25912373, 34186270]; 5-aza-2'-deoxycytidine [PMID 19194470]; Arsenic Trioxide [PMID 20458559]; CGP 52608 [PMID 28238834]; LY294002 [PMID 21821001]; Lactic Acid [PMID 30851411]; Lactose; N(alpha)-methyl-L-tryptophan [PMID 31054353]; N-acetylsphingosine [PMID 21821001]; N-nitrosodimethylamine [PMID 15890375, 17547211, 25380136]; Nonylphenol [PMID 16054331]; S-(1,2-dichlorovinyl)-L-cysteine [PMID 36336211, 37544576]; TDZD-8 [PMID 21821001]; actinomycin D [PMID 21821001]; aflatoxin B1 [PMID 15890375, 27153756]; all-trans-retinoic acid [PMID 12875902, 16604517, 23724009]; aristolochic acid A [PMID 33212167]; arsenite(3-) [PMID 32406909]; benzo[a]pyrene [PMID 16269432, 18495319, 20106945, 21632981, 22228805, 22316170 and 3 more]; benzo[b]fluoranthene [PMID 16269432]; beta-naphthoflavone [PMID 19737606]; bis(2-ethylhexyl) phthalate [PMID 31163220].
LGALS3 is affected by bisphenol A [PMID 30903817, 32145629, 33376534, 34186270, 37567409]; bucladesine [PMID 20823114]; calcitriol [PMID 12875902]; ciglitazone [PMID 16197558]; cisplatin [PMID 21821001, 27392435]; copper(II) sulfate [PMID 19549813]; cycloheximide [PMID 21821001]; cyclosporin A [PMID 25562108, 27989131]; decabromodiphenyl ether [PMID 31675489]; dexamethasone [PMID 16166312]; dibenz[a,h]anthracene [PMID 16269432]; dibenzo[a,l]pyrene [PMID 18495319]; dicrotophos [PMID 28302478]; dorsomorphin [PMID 27188386]; doxorubicin [PMID 29803840, 36227756]; entinostat [PMID 26272509, 27188386]; ivermectin [PMID 32959892]; leflunomide [PMID 28988120, 29427785]; medroxyprogesterone acetate [PMID 20823114]; mercury dibromide [PMID 26272509, 27188386]; methimazole [PMID 20144635]; methylmercury chloride [PMID 23179753, 28001369, 34089799]; nickel sulfate [PMID 18651567]; niclosamide [PMID 36318118]; panobinostat [PMID 26272509, 27188386].
LGALS3 is affected by paracetamol [PMID 26690555]; perfluorooctanoic acid [PMID 26879310]; phenylmercury acetate [PMID 26272509, 27188386]; pirinixic acid [PMID 19710929]; potassium dichromate [PMID 23718831]; progesterone [PMID 20660070]; quercetin [PMID 21632981]; quinolin-8-ol [PMID 21632981]; quinoline [PMID 18645022]; silicon dioxide [PMID 36223831]; sulindac [PMID 15190207]; sunitinib [PMID 31533062]; tamoxifen [PMID 14699072]; temozolomide [PMID 31758290]; testosterone [PMID 33359661]; trichostatin A [PMID 24935251, 26272509, 27188386]; triclosan [PMID 30510588]; tris(2-butoxyethyl) phosphate [PMID 29024780]; valproic acid [PMID 17963808, 19101580, 23179753, 24383497, 25979313, 26272509 and 2 more]; vorinostat [PMID 26272509, 27188386].
LGALS3 is in a complex with G3BP1; RORA.